Relations of Homo sapiens ATIC in Recon X, through Pathway Commons
The pairs below are inferred automatically from reactions and complexes. Any citations are for those, not for the pair itself.

ATIC catalyses a step that follows the step catalysed by ADSL [PMID 1302001, 2004782, 8366112, 8567683, 9378707, 10958654 and 5 more]; AKR1A1 [PMID 9378707, 11948179, 12009299, 12669231, 14966129]; AKR1B1 [PMID 9378707, 11948179, 12009299, 12669231, 14966129]; ALDH1L1 [PMID 2733692, 9378707, 11948179, 14966129]; AMPD1 [PMID 1400401, 2345176, 9378707, 11948179, 14966129]; AMPD2 [PMID 1400401, 2345176, 9378707, 11948179, 14966129]; AMPD3 [PMID 1400401, 2345176, 9378707, 11948179, 14966129]; DHFR [PMID 6504041, 9378707, 11948179, 14966129]; GMPR [PMID 8188226, 9378707, 11948179, 12009299, 14966129]; GMPR2 [PMID 8188226, 9378707, 11948179, 12009299, 14966129]; HPRT1 [PMID 3008106, 6853490, 9378707, 11948179, 14966129]; ITPA [PMID 9378707, 11278832, 11948179, 14966129]; MTHFD1 [PMID 1881876, 2786332, 9378707, 11948179, 14966129]; MTHFD2L [PMID 2786332, 9378707, 11948179, 14966129]; MTR [PMID 8968736, 9013615, 9378707, 11948179, 14966129]; SHMT1 [PMID 8505317, 8611185, 9038835, 9378707, 11948179, 14966129]; SLC19A1 [PMID 9378707, 11375437, 11948179, 14770311, 14966129].
ATIC catalyses a step that precedes the step catalysed by ADSS2 [PMID 1592113, 2004783, 8567683, 9378707, 11096114, 11948179 and 3 more]; AKR1A1 [PMID 9378707, 11948179, 12009299, 12669231, 14966129]; AKR1B1 [PMID 9378707, 11948179, 12009299, 12669231, 14966129]; ALDH1L1 [PMID 2733692, 9378707, 11948179, 14966129]; DHFR [PMID 6504041, 9378707, 11948179, 14966129]; FPGS [PMID 1409616, 8567683, 8662720, 9378707, 10777604, 11096114 and 3 more]; FTCD [PMID 7901203, 8567683, 9378707, 10773664, 11096114, 11948179 and 3 more]; IMPDH1 [PMID 2902093, 7763314, 7903306, 8567683, 9378707, 11096114 and 4 more]; IMPDH2 [PMID 7763314, 7903306, 8567683, 9378707, 11096114, 11948179 and 3 more]; MTHFD1 [PMID 1881876, 2786332, 9378707, 11948179, 14966129]; MTHFD2L [PMID 2786332, 9378707, 11948179, 14966129]; NT5C2 [PMID 1383219, 2159925, 2549385, 2848805, 8567683, 9378707 and 9 more]; SHMT1 [PMID 8505317, 8611185, 9038835, 9378707, 11948179, 14966129]; SLC19A1 [PMID 9378707, 11375437, 11948179, 14770311, 14966129].
ATIC controls consumption of (6S)-5,6,7,8-tetrahydrofolate(2-) [PMID 9378707, 11948179, 14966129]; 10-formyltetrahydrofolate(2-) [PMID 8567683, 9378707, 11096114, 11948179, 14966129, 18388293]; 5-amino-1-(5-phospho-D-ribosyl)imidazole-4-carboxamide(2-) [PMID 8567683, 9378707, 11096114, 11948179, 14966129, 18388293]; 5-formamido-1-(5-phospho-D-ribosyl)imidazole-4-carboxamide(2-) [PMID 8567683, 9378707, 11096114, 11948179, 14966129, 18388293]; IMP(2-) [PMID 9378707, 11948179, 14966129].
ATIC controls production of (6S)-5,6,7,8-tetrahydrofolate(2-) [PMID 8567683, 9378707, 11096114, 11948179, 14966129, 18388293]; 10-formyltetrahydrofolate(2-) [PMID 9378707, 11948179, 14966129]; 5-amino-1-(5-phospho-D-ribosyl)imidazole-4-carboxamide(2-) [PMID 9378707, 11948179, 14966129]; 5-formamido-1-(5-phospho-D-ribosyl)imidazole-4-carboxamide(2-) [PMID 8567683, 9378707, 11096114, 11948179, 14966129, 18388293]; IMP(2-) [PMID 8567683, 9378707, 11096114, 11948179, 14966129, 18388293].